Type: protein
Organism: Homo sapiens

Curated causal relations that act on it:
ritonavir (chemical) up-regulates the activity of [this protein] by chemical activation.
  Evidence (PMID 18285471; Homo sapiens): These results show that ritonavir induces human [this protein] activity.

ATF5 (Cyclic AMP-dependent transcription factor ATF-5) increases the expression of [this protein] by transcriptional regulation (indirect).
  Evidence (PMID 18332083; Homo sapiens): We induced endoplasmic reticulum stress by means of amino acid limitation or selective chemicals, and assessed the time course response of ATF5 and [this protein]. We found a post-transcriptional up-regulation of ATF5 and a parallel induction of [this protein] mRNA.

EGR1 (Early growth response protein 1) increases the expression of [this protein] by transcriptional regulation (indirect).
  Evidence (PMID 18303024; Homo sapiens): The [this protein] enzyme metabolizes commonly used therapeutics and also activates pro-drugs. The CAR directly binds to the distal enhancer element of the [this protein] promoter, which is essential in converging to its drug-sensing function onto promoter activity. However, this binding alone is not sufficient to activate the [this protein] promoter; the promoter requires EGR1 to enable CAR to activate the [this protein] promoter.

NR1I3 (Nuclear receptor subfamily 1 group I member 3) increases the expression of [this protein] by transcriptional regulation (indirect).
  Evidence (PMID 18303024; Homo sapiens): The [this protein] enzyme metabolizes commonly used therapeutics and also activates pro-drugs. The CAR directly binds to the distal enhancer element of the [this protein] promoter, which is essential in converging to its drug-sensing function onto promoter activity. However, this binding alone is not sufficient to activate the [this protein] promoter; the promoter requires EGR1 to enable CAR to activate the [this protein] promoter.
  Evidence (PMID 19702527; Homo sapiens): Human [this protein] is closely regulated by constitutive androstane receptor (CAR/NR1I3) which can activate [this protein] expression upon ligand binding.

Regulated entity: CYP2B6
Identifier: P20813
Protein name: Cytochrome P450 2B6